A KEGG ortholog group

Pathways
- Mineral absorption (map04978)

Diseases
- Idiopathic generalized epilepsies (H00808)
- Juvenile absence epilepsy (H02216)
- Juvenile myoclonic epilepsy (H02217)

Functional classification
- KEGG Orthology (KO) > Brite Hierarchies > Protein families: signaling and cellular processes > Ion channels
- Ion channels > Chloride channels > Chloride channel (CLC)

The ortholog described above: chloride channel 2
KEGG ortholog K05011
Symbol: CLCN2

Genes in model organisms
- Homo sapiens (human): CLCN2
- Mus musculus (house mouse): Clcn2
- Drosophila melanogaster (fruit fly): ClC-a
- Caenorhabditis elegans (nematode): clh-2, clh-3, clh-4, clh-1
- Rattus norvegicus (rat): Clcn2
- Danio rerio (zebrafish): clcn2a, clcn2b

Cross-references
- GO: 0005247
- TC: 2.A.49.2.6 2.A.49.2.7 2.A.49.2.9 2.A.49.2.10 2.A.49.2.12 2.A.49.2.13

References
- Cid LP et al. Cloning of a putative human voltage-gated chloride channel (CIC-2) cDNA widely expressed in human tissues. Hum Mol Genet 4:407-13 (1995) PMID:7795595
